Candidate Homo sapiens genes, from OCR of the figure and alias matching: GAB1, GAB2, JAK1, BAD, CCND1, BAX

Caption: The interaction of key factors upstream and downstream in the PI3K/AKT signaling pathway
Paper: Research progress on the therapeutic effects of effective components of traditional Chinese medicine in the treatment of gastric cancer precursors through modulation of multiple signaling pathways. Lichao Han, et al. Front Oncol. 2025;15(NA). PMC12127168, F4
Pathway figure: Research progress on the therapeutic effects of effective components of traditional Chinese medicine in the treatment of gastric cancer precursors through modulation of multiple signaling pathways
